Organism: Edwardsiella ictaluri (strain 93-146)

Sub-pathway: AMP from IMP
Step 1 of 2: Adenylosuccinate synthetase, gene purA (NT01EI_0415), UniProt O31047, EC 6.3.4.4
  IMP + L-aspartate + GTP = N(6)-(1,2-dicarboxyethyl)-AMP + GDP + phosphate + 2 H(+) [RHEA:15753]
  Cofactors: Mg(2+)
  Location: Cytoplasm
  Function: Plays an important role in the de novo pathway of purine nucleotide biosynthesis. Catalyzes the first committed step in the biosynthesis of AMP from IMP.
  Evidence for the pathway: by sequence model

Pathway: AMP biosynthesis via de novo pathway (purine metabolism) in Edwardsiella ictaluri (strain 93-146).
